Target: SLC5A11
Organism: Homo sapiens
Identifier: Q8WWX8
Protein name: Sodium/myo-inositol cotransporter 2

Regulation collected from pathway and interaction resources:
Signalling regulators without a cited paper, each acts on SLC5A11: TNF [EMBRACE, Fantom5, STRING, iTALK]

Intercellular roles and location: cell surface, intracellular, plasma membrane, transmembrane, transporter